D-gluconate:acceptor 2-oxidoreductase
KEGG reaction R01742

[Equation]
D-Gluconic acid + Acceptor <=> 2-Keto-D-gluconic acid + Reduced acceptor

[Compounds]
* Acceptor (C00028)
* Reduced acceptor (C00030)
* D-Gluconic acid (C00257, C6H12O7)
* 2-Keto-D-gluconic acid (C06473, C6H10O7)

[Substrate-product pairs]
* D-Gluconic acid / 2-Keto-D-gluconic acid (RC00084)

[Enzymes]
* gluconate 2-dehydrogenase (acceptor) (EC 1.1.99.3)

[Cross-references]
* RHEA: 12772
